Participants:
- 3-dehydrocarnityl-CoA [3-dehydrocarnityl CoA(3−)]: CHEBI:85404; formula C28H44N8O18P3S, charge -3; SMILES CC(C)(COP(=O)([O-])OP(=O)([O-])OC[C@H]1O[C@@H](n2cnc3c(N)ncnc32)[C@H](O)[C@@H]1OP(=O)([O-])[O-])[C@@H](O)C(=O)NCCC(=O)NCCSC(=O)CC(=O)C[N+](C)(C)C
- CoA [coenzyme A(4−)]: CHEBI:57287; formula C21H32N7O16P3S, charge -4; SMILES CC(C)(COP(=O)([O-])OP(=O)([O-])OC[C@H]1O[C@@H](n2cnc3c(N)ncnc32)[C@H](O)[C@@H]1OP(=O)([O-])[O-])[C@@H](O)C(=O)NCCC(=O)NCCS
- N,N,N-trimethylglycyl-CoA [N,N,N-trimethylglycyl-CoA(3−)]: CHEBI:85405; formula C26H42N8O17P3S, charge -3; SMILES CC(C)(COP(=O)([O-])OP(=O)([O-])OC[C@H]1O[C@@H](n2cnc3c(N)ncnc32)[C@H](O)[C@@H]1OP(=O)([O-])[O-])[C@@H](O)C(=O)NCCC(=O)NCCSC(=O)C[N+](C)(C)C
- acetyl-CoA [acetyl-CoA(4−)]: CHEBI:57288; formula C23H34N7O17P3S, charge -4; SMILES CC(=O)SCCNC(=O)CCNC(=O)[C@H](O)C(C)(C)COP(=O)([O-])OP(=O)([O-])OC[C@H]1O[C@@H](n2cnc3c(N)ncnc32)[C@H](O)[C@@H]1OP(=O)([O-])[O-]
Reaction SMILES (left to right): CC(C)(COP(=O)([O-])OP(=O)([O-])OC[C@H]1O[C@@H](N2C=NC3=C2N=CN=C3N)[C@H](O)[C@@H]1OP(=O)([O-])[O-])[C@@H](O)C(=O)NCCC(=O)NCCSC(=O)CC(=O)C[N+](C)(C)C.CC(C)(COP(=O)([O-])OP(=O)([O-])OC[C@H]1O[C@@H](N2C=NC3=C2N=CN=C3N)[C@H](O)[C@@H]1OP(=O)([O-])[O-])[C@@H](O)C(=O)NCCC(=O)NCCS>>CC(C)(COP(=O)([O-])OP(=O)([O-])OC[C@H]1O[C@@H](N2C=NC3=C2N=CN=C3N)[C@H](O)[C@@H]1OP(=O)([O-])[O-])[C@@H](O)C(=O)NCCC(=O)NCCSC(=O)C[N+](C)(C)C.CC(=O)SCCNC(=O)CCNC(=O)[C@H](O)C(C)(C)COP(=O)([O-])OP(=O)([O-])OC[C@H]1O[C@@H](N2C=NC3=C2N=CN=C3N)[C@H](O)[C@@H]1OP(=O)([O-])[O-]
Status: approved, chemically balanced.

Literature: PMID:19406895

These participants make up RHEA:45712: 3-dehydrocarnityl-CoA + CoA = N,N,N-trimethylglycyl-CoA + acetyl-CoA
